all-trans-4-oxo-retinoic acid
Type: synthetic organic

Targets:
1. α2C-adrenoceptor [ADRA2C] (antagonist; pKi 7.7; human; PMID 15771415)
2. RAR-related orphan receptor-β [RORB] (antagonist; pKi 6.1; human; PMID 12958591)
3. RAR-related orphan receptor-β [RORB] (antagonist; pIC50 9.3; human; PMID 12958591)